Automatic matches of the figure's words to Homo sapiens gene names (unchecked): CBS, CTH, CDO1, GOT1, SUOX, PAPSS2, SOST
Automatic matches of the figure's words to Mus musculus gene names (unchecked): Cbs, Cth, Cdo1, Got1, hs, Suox, st, Papss2, Sost, rs

Caption: Biological roles of sulphate and pathways of sulphate homeostasis. (A) Sulphonation contributes to numerous cellular and metabolic functions in human physiology; (B) Pathways of intracellular sulphate generation and sulphonation. Methionine is converted to cysteine via the transsulphuration pathway involving cystathionine β-synthase (CBS) and cystathionine γ-lyase (CTH). Cysteine is converted to sulphate via two pathways: A minor pathway involving CBS, CTH, sulphide quinone reductase-like (SQRDL), thiosulphate sulphurtransferase (TST) and sulphite oxidase (SUOX); and a major pathway involving cysteine dioxygenase (CDO), glutamic-oxaloacetic transaminase 1 (GOT1) and SUOX. ST, Sulphate transporters; PAPSS2, PAPS synthetase; SULT, sulphotransferases; R represents those substrates shown in (A); (C) Flux of intracellular sulphate and sulphonated molecules. In adults and children, sulphate is obtained from: (i) extracellular sources via sulphate transporters; (ii) catabolism of methionine and cysteine; (iii) hydrolysis of proteoglycans in the lysosome; and (iv) sulphatase-mediated removal of sulphate from substrates in the cytosol.
Paper: Sulphate in Pregnancy. Paul A. Dawson, et al. Nutrients. 2015 Mar;7(3):1594-1606. PMC4377868, F1
Pathway figure: Biological roles of sulphate and pathways of sulphate homeostasis
